Organism: Homo sapiens
Category: Metabolite Pathway / Metabolic

Description
Acetohydroxamic acid is a drug that is not metabolized by the human body as determined by current research and biotransformer analysis. Acetohydroxamic acid passes through the liver and is then excreted from the body mainly through the kidney.

Proteins
Solute carrier organic anion transporter family member 1B1 (SLCO1B1, Q9Y6L6)

Compounds and other labels in the diagram
Acetohydroxamic Acid; Liver

References
PMID 29126136, PMID 10358072, PMID 10601278, PMID 10644574

Pathway: Acetohydroxamic acid Drug Metabolism (SMP0130492, PW132160)